PathWhiz transport with no transporter recorded (Mus musculus)

PE(18:3(6Z,9Z,12Z)/20:3(5Z,8Z,11Z)): Endoplasmic Reticulum Membrane <=> Mitochondrial Inner Membrane
PS(18:3(6Z,9Z,12Z)/20:3(8Z,11Z,14Z)): Endoplasmic Reticulum Membrane => Mitochondrial Inner Membrane
PE(18:3(6Z,9Z,12Z)/20:3(8Z,11Z,14Z)): Endoplasmic Reticulum Membrane <=> Mitochondrial Inner Membrane
PS(18:3(6Z,9Z,12Z)/20:4(5Z,8Z,11Z,14Z)): Endoplasmic Reticulum Membrane => Mitochondrial Inner Membrane
PE(18:3(6Z,9Z,12Z)/20:4(5Z,8Z,11Z,14Z)): Endoplasmic Reticulum Membrane <=> Mitochondrial Inner Membrane
PS(18:3(6Z,9Z,12Z)/20:4(8Z,11Z,14Z,17Z)): Endoplasmic Reticulum Membrane => Mitochondrial Inner Membrane
PE(18:3(6Z,9Z,12Z)/20:4(8Z,11Z,14Z,17Z)): Endoplasmic Reticulum Membrane <=> Mitochondrial Inner Membrane
PS(18:3(6Z,9Z,12Z)/20:5(5Z,8Z,11Z,14Z,17Z)): Endoplasmic Reticulum Membrane => Mitochondrial Inner Membrane
PE(18:3(6Z,9Z,12Z)/20:5(5Z,8Z,11Z,14Z,17Z)): Endoplasmic Reticulum Membrane <=> Mitochondrial Inner Membrane
PS(18:3(6Z,9Z,12Z)/22:0): Endoplasmic Reticulum Membrane => Mitochondrial Inner Membrane
PE(18:3(6Z,9Z,12Z)/22:0): Endoplasmic Reticulum Membrane <=> Mitochondrial Inner Membrane
PS(18:3(6Z,9Z,12Z)/22:1(13Z)): Endoplasmic Reticulum Membrane => Mitochondrial Inner Membrane
PE(18:3(6Z,9Z,12Z)/22:1(13Z)): Endoplasmic Reticulum Membrane <=> Mitochondrial Inner Membrane
PS(18:3(6Z,9Z,12Z)/22:2(13Z,16Z)): Endoplasmic Reticulum Membrane => Mitochondrial Inner Membrane
PE(18:3(6Z,9Z,12Z)/22:2(13Z,16Z)): Endoplasmic Reticulum Membrane <=> Mitochondrial Inner Membrane
PS(18:3(6Z,9Z,12Z)/22:4(7Z,10Z,13Z,16Z)): Endoplasmic Reticulum Membrane => Mitochondrial Inner Membrane
PE(18:3(6Z,9Z,12Z)/22:4(7Z,10Z,13Z,16Z)): Endoplasmic Reticulum Membrane <=> Mitochondrial Inner Membrane
PS(18:3(6Z,9Z,12Z)/22:5(4Z,7Z,10Z,13Z,16Z)): Endoplasmic Reticulum Membrane => Mitochondrial Inner Membrane
PE(18:3(6Z,9Z,12Z)/22:5(4Z,7Z,10Z,13Z,16Z)): Endoplasmic Reticulum Membrane <=> Mitochondrial Inner Membrane
PS(18:3(6Z,9Z,12Z)/22:5(7Z,10Z,13Z,16Z,19Z)): Endoplasmic Reticulum Membrane => Mitochondrial Inner Membrane
PE(18:3(6Z,9Z,12Z)/22:5(7Z,10Z,13Z,16Z,19Z)): Endoplasmic Reticulum Membrane <=> Mitochondrial Inner Membrane
PS(18:3(6Z,9Z,12Z)/22:6(4Z,7Z,10Z,13Z,16Z,19Z)): Endoplasmic Reticulum Membrane => Mitochondrial Inner Membrane
PE(18:3(6Z,9Z,12Z)/22:6(4Z,7Z,10Z,13Z,16Z,19Z)): Endoplasmic Reticulum Membrane <=> Mitochondrial Inner Membrane
PS(18:3(6Z,9Z,12Z)/24:0): Endoplasmic Reticulum Membrane => Mitochondrial Inner Membrane
PE(18:3(6Z,9Z,12Z)/24:0): Endoplasmic Reticulum Membrane <=> Mitochondrial Inner Membrane
PS(18:3(6Z,9Z,12Z)/24:1(15Z)): Endoplasmic Reticulum Membrane => Mitochondrial Inner Membrane
PE(18:3(6Z,9Z,12Z)/24:1(15Z)): Endoplasmic Reticulum Membrane <=> Mitochondrial Inner Membrane
PS(18:3(9Z,12Z,15Z)/18:3(9Z,12Z,15Z)): Endoplasmic Reticulum Membrane => Mitochondrial Inner Membrane
PE(18:3(9Z,12Z,15Z)/18:3(9Z,12Z,15Z)): Endoplasmic Reticulum Membrane <=> Mitochondrial Inner Membrane
PS(18:3(9Z,12Z,15Z)/18:4(6Z,9Z,12Z,15Z)): Endoplasmic Reticulum Membrane => Mitochondrial Inner Membrane
PE(18:3(9Z,12Z,15Z)/18:4(6Z,9Z,12Z,15Z)): Endoplasmic Reticulum Membrane <=> Mitochondrial Inner Membrane
PS(18:3(9Z,12Z,15Z)/20:0): Endoplasmic Reticulum Membrane => Mitochondrial Inner Membrane
PE(18:3(9Z,12Z,15Z)/20:0): Endoplasmic Reticulum Membrane <=> Mitochondrial Inner Membrane
PS(18:3(9Z,12Z,15Z)/20:1(11Z)): Endoplasmic Reticulum Membrane => Mitochondrial Inner Membrane
PE(18:3(9Z,12Z,15Z)/20:1(11Z)): Endoplasmic Reticulum Membrane <=> Mitochondrial Inner Membrane
PS(18:3(9Z,12Z,15Z)/20:2(11Z,14Z)): Endoplasmic Reticulum Membrane => Mitochondrial Inner Membrane
PE(18:3(9Z,12Z,15Z)/20:2(11Z,14Z)): Endoplasmic Reticulum Membrane <=> Mitochondrial Inner Membrane
PS(18:3(9Z,12Z,15Z)/20:3(5Z,8Z,11Z)): Endoplasmic Reticulum Membrane => Mitochondrial Inner Membrane
PE(18:3(9Z,12Z,15Z)/20:3(5Z,8Z,11Z)): Endoplasmic Reticulum Membrane <=> Mitochondrial Inner Membrane
PS(18:3(9Z,12Z,15Z)/20:3(8Z,11Z,14Z)): Endoplasmic Reticulum Membrane => Mitochondrial Inner Membrane
PE(18:3(9Z,12Z,15Z)/20:3(8Z,11Z,14Z)): Endoplasmic Reticulum Membrane <=> Mitochondrial Inner Membrane
PS(18:3(9Z,12Z,15Z)/20:4(5Z,8Z,11Z,14Z)): Endoplasmic Reticulum Membrane => Mitochondrial Inner Membrane
PE(18:3(9Z,12Z,15Z)/20:4(5Z,8Z,11Z,14Z)): Endoplasmic Reticulum Membrane <=> Mitochondrial Inner Membrane
PS(18:3(9Z,12Z,15Z)/20:4(8Z,11Z,14Z,17Z)): Endoplasmic Reticulum Membrane => Mitochondrial Inner Membrane
PE(18:3(9Z,12Z,15Z)/20:4(8Z,11Z,14Z,17Z)): Endoplasmic Reticulum Membrane <=> Mitochondrial Inner Membrane
PS(18:3(9Z,12Z,15Z)/20:5(5Z,8Z,11Z,14Z,17Z)): Endoplasmic Reticulum Membrane => Mitochondrial Inner Membrane
PE(18:3(9Z,12Z,15Z)/20:5(5Z,8Z,11Z,14Z,17Z)): Endoplasmic Reticulum Membrane <=> Mitochondrial Inner Membrane
PS(18:3(9Z,12Z,15Z)/22:0): Endoplasmic Reticulum Membrane => Mitochondrial Inner Membrane
PE(18:3(9Z,12Z,15Z)/22:0): Endoplasmic Reticulum Membrane <=> Mitochondrial Inner Membrane
PS(18:3(9Z,12Z,15Z)/22:1(13Z)): Endoplasmic Reticulum Membrane => Mitochondrial Inner Membrane
PE(18:3(9Z,12Z,15Z)/22:1(13Z)): Endoplasmic Reticulum Membrane <=> Mitochondrial Inner Membrane
PS(18:3(9Z,12Z,15Z)/22:2(13Z,16Z)): Endoplasmic Reticulum Membrane => Mitochondrial Inner Membrane
PE(18:3(9Z,12Z,15Z)/22:2(13Z,16Z)): Endoplasmic Reticulum Membrane <=> Mitochondrial Inner Membrane
PS(18:3(9Z,12Z,15Z)/22:4(7Z,10Z,13Z,16Z)): Endoplasmic Reticulum Membrane => Mitochondrial Inner Membrane
PE(18:3(9Z,12Z,15Z)/22:4(7Z,10Z,13Z,16Z)): Endoplasmic Reticulum Membrane <=> Mitochondrial Inner Membrane
PS(18:3(9Z,12Z,15Z)/22:5(4Z,7Z,10Z,13Z,16Z)): Endoplasmic Reticulum Membrane => Mitochondrial Inner Membrane
PE(18:3(9Z,12Z,15Z)/22:5(4Z,7Z,10Z,13Z,16Z)): Endoplasmic Reticulum Membrane <=> Mitochondrial Inner Membrane
PS(18:3(9Z,12Z,15Z)/22:5(7Z,10Z,13Z,16Z,19Z)): Endoplasmic Reticulum Membrane => Mitochondrial Inner Membrane
PE(18:3(9Z,12Z,15Z)/22:5(7Z,10Z,13Z,16Z,19Z)): Endoplasmic Reticulum Membrane <=> Mitochondrial Inner Membrane
PS(18:3(9Z,12Z,15Z)/22:6(4Z,7Z,10Z,13Z,16Z,19Z)): Endoplasmic Reticulum Membrane => Mitochondrial Inner Membrane
PE(18:3(9Z,12Z,15Z)/22:6(4Z,7Z,10Z,13Z,16Z,19Z)): Endoplasmic Reticulum Membrane <=> Mitochondrial Inner Membrane
PS(18:3(9Z,12Z,15Z)/24:0): Endoplasmic Reticulum Membrane => Mitochondrial Inner Membrane
PE(18:3(9Z,12Z,15Z)/24:0): Endoplasmic Reticulum Membrane <=> Mitochondrial Inner Membrane
PS(18:3(9Z,12Z,15Z)/24:1(15Z)): Endoplasmic Reticulum Membrane => Mitochondrial Inner Membrane
PE(18:3(9Z,12Z,15Z)/24:1(15Z)): Endoplasmic Reticulum Membrane <=> Mitochondrial Inner Membrane
PS(18:4(6Z,9Z,12Z,15Z)/18:4(6Z,9Z,12Z,15Z)): Endoplasmic Reticulum Membrane => Mitochondrial Inner Membrane
PE(18:4(6Z,9Z,12Z,15Z)/18:4(6Z,9Z,12Z,15Z)): Endoplasmic Reticulum Membrane <=> Mitochondrial Inner Membrane
PS(18:4(6Z,9Z,12Z,15Z)/20:0): Endoplasmic Reticulum Membrane => Mitochondrial Inner Membrane
PE(18:4(6Z,9Z,12Z,15Z)/20:0): Endoplasmic Reticulum Membrane <=> Mitochondrial Inner Membrane
PS(18:4(6Z,9Z,12Z,15Z)/20:1(11Z)): Endoplasmic Reticulum Membrane => Mitochondrial Inner Membrane
PE(18:4(6Z,9Z,12Z,15Z)/20:1(11Z)): Endoplasmic Reticulum Membrane <=> Mitochondrial Inner Membrane
PS(18:4(6Z,9Z,12Z,15Z)/20:2(11Z,14Z)): Endoplasmic Reticulum Membrane => Mitochondrial Inner Membrane
PE(18:4(6Z,9Z,12Z,15Z)/20:2(11Z,14Z)): Endoplasmic Reticulum Membrane <=> Mitochondrial Inner Membrane
PS(18:4(6Z,9Z,12Z,15Z)/20:3(5Z,8Z,11Z)): Endoplasmic Reticulum Membrane => Mitochondrial Inner Membrane
PE(18:4(6Z,9Z,12Z,15Z)/20:3(5Z,8Z,11Z)): Endoplasmic Reticulum Membrane <=> Mitochondrial Inner Membrane
PS(18:4(6Z,9Z,12Z,15Z)/20:3(8Z,11Z,14Z)): Endoplasmic Reticulum Membrane => Mitochondrial Inner Membrane
PE(18:4(6Z,9Z,12Z,15Z)/20:3(8Z,11Z,14Z)): Endoplasmic Reticulum Membrane <=> Mitochondrial Inner Membrane
PS(18:4(6Z,9Z,12Z,15Z)/20:4(5Z,8Z,11Z,14Z)): Endoplasmic Reticulum Membrane => Mitochondrial Inner Membrane
PE(18:4(6Z,9Z,12Z,15Z)/20:4(5Z,8Z,11Z,14Z)): Endoplasmic Reticulum Membrane <=> Mitochondrial Inner Membrane
PS(18:4(6Z,9Z,12Z,15Z)/20:4(8Z,11Z,14Z,17Z)): Endoplasmic Reticulum Membrane => Mitochondrial Inner Membrane
PE(18:4(6Z,9Z,12Z,15Z)/20:4(8Z,11Z,14Z,17Z)): Endoplasmic Reticulum Membrane <=> Mitochondrial Inner Membrane
PS(18:4(6Z,9Z,12Z,15Z)/20:5(5Z,8Z,11Z,14Z,17Z)): Endoplasmic Reticulum Membrane => Mitochondrial Inner Membrane
PE(18:4(6Z,9Z,12Z,15Z)/20:5(5Z,8Z,11Z,14Z,17Z)): Endoplasmic Reticulum Membrane <=> Mitochondrial Inner Membrane
PS(18:4(6Z,9Z,12Z,15Z)/22:0): Endoplasmic Reticulum Membrane => Mitochondrial Inner Membrane
PE(18:4(6Z,9Z,12Z,15Z)/22:0): Endoplasmic Reticulum Membrane <=> Mitochondrial Inner Membrane
PS(18:4(6Z,9Z,12Z,15Z)/22:1(13Z)): Endoplasmic Reticulum Membrane => Mitochondrial Inner Membrane
PE(18:4(6Z,9Z,12Z,15Z)/22:1(13Z)): Endoplasmic Reticulum Membrane <=> Mitochondrial Inner Membrane